Reaction: Alcohols (MNXM491162) + Alpha-Amino-Acids (MNXM491221) = an alpha-amino acid ester (MNXM739549) + H2O (WATER)
Not balanced or not checked.

The same reaction in each source database:
- ModelSEED: H2O + alpha-Amino acid ester = H+ + Alcohols + Alpha-Amino-Acids

Names: alpha-amino acid ester hydrolase; ALPHA-AMINO-ACID-ESTERASE-RXN.c; alpha-amino-acid esterase; alpha-amino-acid-ester aminoacylhydrolase
EC numbers: 3.1.1.43 (alpha-amino-acid esterase)
Source identifiers: ModelSEED rxn19145
MetaNetX MNXR175298
